Ortholog: voltage-dependent calcium channel alpha-2/delta-3
KEGG ortholog K04860
Symbol: CACNA2D3

Pathways:
* MAPK signaling pathway (map04010)
* Cardiac muscle contraction (map04260)
* Adrenergic signaling in cardiomyocytes (map04261)
* Oxytocin signaling pathway (map04921)
* Hypertrophic cardiomyopathy (map05410)
* Arrhythmogenic right ventricular cardiomyopathy (map05412)
* Dilated cardiomyopathy (map05414)

Functional classification:
* KEGG Orthology (KO) > Brite Hierarchies > Protein families: signaling and cellular processes > Ion channels
* Ion channels > Voltage-gated cation channels > Calcium channel, voltage-gated (Cav)

Genes in model organisms:
* Homo sapiens (human): CACNA2D3
* Mus musculus (house mouse): Cacna2d3
* Drosophila melanogaster (fruit fly): stj
* Rattus norvegicus (rat): Cacna2d3
* Danio rerio (zebrafish): cacna2d3, cacna2d3a

Cross-references:
* GO: 0005245
* TC: 8.A.18.3.1

References:
* Pirone A et al. alpha2delta3 is essential for normal structure and function of auditory nerve synapses and is a novel candidate for auditory processing disorders. J Neurosci 34:434-45 (2014) doi:10.1523/JNEUROSCI.3085-13.2014
